PIK3R6 (Homo sapiens): relations recorded in HumanCyc
These relations were computed from reaction records, so a cited paper may support only one of the underlying steps.

PIK3R6 catalyses a step that follows the step catalysed by INPP5E [PMID 10764818]; INPP5F [PMID 11274189].
PIK3R6 catalyses a step that precedes the step catalysed by INPP4A [PMID 7608176, 7624799, 8132601, 9113989, 9286278, 9295334 and 12 more]; INPP4B [PMID 7608176, 7624799, 9113989, 9286278, 9295334, 9514948 and 11 more]; INPP5E [PMID 7624799, 10764818, 16476736]; INPP5F [PMID 7624799, 11274189, 16476736].